# D-ribofuranose 5-phosphate(2-)
Type: small molecule
Organism: Homo sapiens
Identifier: CHEBI:78346

Targets:
D-ribofuranose 5-phosphate(2-) (small molecule) up-regulates the activity of Nucleotide_synthesis (phenotype) (indirect). PMID 31108873
D-ribofuranose 5-phosphate(2-) (small molecule) up-regulates the quantity of 5-phospho-α-D-ribose 1-diphosphate (small molecule) as its precursor. PMID 16939420
D-ribofuranose 5-phosphate(2-) (small molecule) up-regulates the quantity of D-glyceraldehyde 3-phosphate(2-) (small molecule) as its precursor. PMID 24929114
D-ribofuranose 5-phosphate(2-) (small molecule) up-regulates the quantity of sedoheptulose 7-phosphate (small molecule) as its precursor. PMID 24929114